A compound

Properties:
  Formula: C24H34O11
  Exact mass: 498.2101
  Mol weight: 498.5202

Classification:
  Lipids > PR  Prenol lipids > PR01 Isoprenoids > PR0102 C10 isoprenoids (monoterpenes) > PR010207 Iridoid, 10-alkyliridoid and secoiridoid monoterpenoids
  Glycosides > O-glycosides > Iridoid glycosides

This compound is 8-Epiiridodial glucoside tetraacetate.
KEGG compound C11658

Cross-references:
  PubChem: 13823
  ChEBI: 2319
  LIPIDMAPS: LMPR0102070027
  3DMET: B04293
  NIKKAJI: J2.775.763D
